VPS37C: innate immunity interactions
Curated in InnateDB. Organism: Homo sapiens.

AES interacts with VPS37C (physical association). two hybrid, PMID 25416956
XIAP interacts with VPS37C (physical association). two hybrid, PMID 25416956